EC 3.2.1.20: alpha-glucosidase (BRENDA) (part 18 of 27)
Reaction: Hydrolysis of terminal, non-reducing (1->4)-linked alpha-D-glucose residues with release of D-glucose

Localisation (continued):
- intracellular; [Bacillus] caldovelox, Bacillus licheniformis, Lactobacillus acidophilus, Paenibacillus amylolyticus, Aspergillus niger, Bacillus amyloliquefaciens, Aureobasidium pullulans, Purpureocillium lilacinum, Saccharolobus solfataricus, Pyrococcus woesei, Bacillus thuringiensis serovar kurstaki, Geobacillus sp., Sulfolobus acidocaldarius, Ferroplasma acidiphilum, Thermoplasma acidophilum [Giblin 1987, Thirunavukkarasu 1984, Li 1983, Kelly 1980, Rudick 1979, Urlaub 1978, Duan 1995, Saha 1993, Kobayashi 2003, Chang 2001, Rowe 2004, Coleri 2009, Choi 2013, Golyshina 2006, Seo 2011]
- intracellular (primarily an intracellular enzyme); Pyrococcus furiosus [Brown 1990]
- lysosome; Tetrahymena pyriformis, Rattus norvegicus, Bos taurus, Homo sapiens, Mus musculus [Banno 1985, Dissous 1981, Bruni 1970, Chadalavada 1997, Hermans 1991, Hermans 1993, Mosen 2006, McVie-Wylie 2008, Motabar 2009]
- lysosome (acid alpha-glucosidase I and II); Oncorhynchus mykiss [Mehrani 1993]
- membrane; Homo sapiens, Ferroplasma acidiphilum [Tsuji 1988, Golyshina 2006]
- membrane (bound); Rattus norvegicus, Bacillus amyloliquefaciens, Homo sapiens, Mus musculus [Muto 1990, Urlaub 1978, Sim 2008, Quezada-Calvillo 2007a]
- membrane (brush border membrane vesicles); Rattus norvegicus [Tanabe 2007]
- membrane (brush-border membrane); Oryctolagus cuniculus [Pereira 1989]
- membrane (perimicrovillar membranes); Dysdercus peruvianus, Quesada gigas [Silva 1995, Fonseca 2010]
- microsome; Rattus norvegicus [Hakamata 2005]
- microsome (neutral alpha-glucosidase); Oncorhynchus mykiss [Mehrani 1993]
- soluble; Entamoeba histolytica, Saccharolobus solfataricus, Mus musculus, Erwinia rhapontici, Quesada gigas [Bravo-Torres 2003, Rolfsmeier 1998, Quezada-Calvillo 2007a, Hall 2009, Fonseca 2010]

Source tissue:
- 60°C is the optimal, 67°C the maximal growth temperature; Picrophilus torridus [Angelov 2006]
- continuous culture, growth on yeast extract, tryptone and starch; Pyrococcus furiosus [Chang 2001]
- expression pattern analysis; Solanum tuberosum [Taylor 2001]
- highest enzyme activity in the cells after growth on maltose or starch, effects of sugars as carbon sources on enzyme activity, overview; Thermochaetoides thermophila [Giannesi 2006]
- highest transcript expression level of the isozyme is found in larvae and pupae, with lower levels in the eggs, no activity in foragers, comparison of expression patterns to isozyme I and III and to isozymes from Apis mellifera, overview; Apis cerana indica [Kaewmuangmoon 2013]
- optimal growth conditions, no activity in glucose-grown cells, overview; Phaffia rhodozyma [Marin 2006]
- optimization of culture conditions for wild-type and engineered strains, overview; Geobacillus stearothermophilus [Chen 2018]
- berry; Vitis vinifera [Peruffo 1978]
- blood (dried blood spot specimen from patients with infantile Pompe disease); Homo sapiens [Zhang 2006]
- callus; Glycine max [Yamasaki 1985b]
- cell suspension culture; Oryza sativa, Beta vulgaris [Yamasaki 1987, Yamasaki 1985a, Yamasaki 1991]
- commercial preparation; Saccharomyces cerevisiae, Geobacillus stearothermophilus, Aspergillus niger [Xu 2007, Luo 2008, Tadera 2006, Lam 2008, Ngoupayo 2008, Pascale 2010, Kim 2014, Wang 2017a]
- commercial preparation (from pancreas); Sus scrofa [Kim 2007]
- commercial preparation (recombinant enzyme); Saccharomyces cerevisiae [Sun 2018]
- culture condition:maltose-grown cell (the transcription level of malA is increased 3-fold upon the addition of maltose to the medium. The alpha-glucosidase activity for maltose as a substrate in cell extracts is 11-fold higher during growth in YT medium (Brocks mineral salts, 0.1% (w/v) tryptone, and 0.005% (w/v) yeast extract) containing maltose, than during growth on other sugars); Sulfolobus acidocaldarius [Choi 2013]
- culture condition:starch-grown cell (the transcription level of malA is increased 3-fold upon the addition of starch to the medium. The alpha-glucosidase activity for maltose as a substrate in cell extracts is 10-fold higher during growth in YT medium (Brocks mineral salts, 0.1% (w/v) tryptone, and 0.005% (w/v) yeast extract) containing starch, respectively, than during growth on other sugars); Sulfolobus acidocaldarius [Choi 2013]
- culture medium; Bacillus licheniformis, Saccharomyces cerevisiae, Aspergillus niger, Schizosaccharomyces pombe, Penicillium citrinum, Wickerhamomyces anomalus, Penicillium brevicompactum [Thirunavukkarasu 1984, Brizova 1992]
- culture supernatant; Schizosaccharomyces pombe [Okuyama 2005]
- duodenum; Sus scrofa [Suzuki 1985a]
- embryonic kidney cell line; Homo sapiens [Schneider 2016]
- endosperm; Hordeum vulgare [Stanley 2011]
- enterocyte (4 isozymes bound to the luminal surface of enterocytes, 2 isozymes are associated with sucrase-isomaltase activities); Mus musculus [Quezada-Calvillo 2007a]
- epididymis (from well-fed and undernourished mice, cauda, caput, and corpus); Mus musculus [Martini 2007]
- epithelial cell; Homo sapiens [Eskandari 2011]
- epithelial cell (small-intestinal brush-border epithelial cells); Homo sapiens [Sim 2008]
- expression levels at different developmental stages, highest expressionlevel in forager bees, no detectable expression in eggs and only a low expression level in nurse bees, overview; Apis florea [Chanchao 2007]
- fibroblast; Homo sapiens [Zhang 2006]
- flower bud; Brassica oleracea [Monroe 1999]
- fruit body; Lentinula edodes [Yamasaki 1978]
- intestinal mucosa; Homo sapiens [Quezada-Calvillo 2007b]
- intestine; Rattus norvegicus, Homo sapiens [Flanagan 1978, Hari Babu 2008, Yoshida 2008, Prabhakar Reddy 2009, Adisakwattana 2009, Jones 2011, Roy 2014]
- intestine (brush-border membrane); Rana japonica [Takesue 1996]
- intestine (microvillus); Rattus norvegicus, Sus scrofa [Muto 1990, Sorensen 1982]
- intestine (small intestine); Rattus norvegicus [Muto 1990]
- jejunum (mucosa); Mus musculus [Quezada-Calvillo 2007a]
- kidney; Homo sapiens, Equus caballus, Mus musculus [Minamiura 1982, Giudicelli 1980, Martini 2007]
- kidney (brush border membrane); Rattus norvegicus [Reiss 1981]
- kidney (renal cortex); Oryctolagus cuniculus [Pereira 1989]
- Langerhans cell (islets of Langerhans); Mus musculus [Mosen 2006]
- larva; Chilo suppressalis, Apis cerana indica [Zibaee 2009, Kaewmuangmoon 2013]
- larva (haemolymph); Apis mellifera [Debevec 1992]
- leaf; Allium fistulosum, Solanum tuberosum [Suzuki 1984, Taylor 2001]
- liver; Aspergillus niger, Sus scrofa, Rattus norvegicus, Homo sapiens, Oncorhynchus mykiss [Brizova 1992, Matsui 1983, Dissous 1981, Koster 1977, Lavrenova 1994, Mehrani 1993, Hakamata 2005]
- midgut; Chilo suppressalis, Quesada gigas [Zibaee 2009, Fonseca 2010]
- midgut (bound to perimicrovillar membranes); Dysdercus peruvianus [Silva 1995]
- mucosa; Mus musculus, Homo sapiens [Quezada-Calvillo 2007a, Lin 2012]
- mycelium; Mucor racemosus, Penicillium oxalicum, Mucor javanicus, Talaromyces purpureogenus, Purpureocillium lilacinum [Yamasaki 1977b, Yamasaki 1977c, Yamasaki 1977d, Yamasaki 1976a, Yamasaki 1973a, Yamasaki 1973b, Yamasaki 1976b, Kobayashi 2003]
- pancreas; Sus scrofa, Homo sapiens [Sorensen 1982, Kim 2007, Quezada-Calvillo 2007b]
- placenta; Homo sapiens [Tsuji 1988, Chadalavada 1997]
- pupa; Apis cerana indica [Kaewmuangmoon 2013]
- salivary gland; Chilo suppressalis [Zibaee 2009]
- seed; Oryza sativa, Zea mays, Fagopyrum esculentum, Rhizobium sp., Hordeum vulgare [Matsui 1988, Matsui 1981, Yamasaki 1980, Kanaya 1976, Takahashi 1971, Berthelot 1999, Stanley 2011]
- seed (endosperm of germinating seed); Beta vulgaris [Suzuki 1985b]
- seed (germinating, alpha-glucosidase II); Panicum miliaceum [Yamasaki 2005]
- seedling; Pisum sativum, Hordeum vulgare [Beers 1990, Stanley 2011]
- seminal plasma; Homo sapiens [Li 2019]
- serum; Sus scrofa [Hibi 1976]
- skin (fibroblasts); Homo sapiens [Zhang 2006]
- skin fibroblast; Homo sapiens [Flanagan 2009]
- small intestine; Rattus norvegicus, Homo sapiens [Tanabe 2007, Sim 2008, Tadera 2006, Jones 2011, Eskandari 2011, Lin 2012]
- small intestine (isozymes MG4 and MG6); Camelus dromedarius [Mohamed 2007]
- small intestine (mucosa); Mus musculus [Quezada-Calvillo 2007a]
- spermatozoon (epididymal); Mus musculus [Martini 2007]
- stem (outer cortex of); Brassica oleracea [Monroe 1999]
- trophozoite; Entamoeba histolytica [Bravo-Torres 2003]
- tuber; Solanum tuberosum [Killilea 1978, Taylor 2001]
- urine; Homo sapiens [Minamiura 1982]
- vascular tissue; Brassica oleracea [Monroe 1999]
- whole plant (vegetative tissue); Arabidopsis sp. [Monroe 1999]

References:
[Takesue 1996] Takesue, Y.; Takesue, S. Purification and characterization of alpha-glucosidase complex from the intestine of the frog, Rana japonica (1996), Biochim. Biophys. Acta, 1296, 152-158.
[Muto 1990] Muto, N.; Nakamura, T.; Yamamoto, I. Enzymatic formation of a nonreducing L-ascorbic acid alpha-glucoside: purification and properties of alpha-glucosidases catalyzing site-specific transglucosylation from rat small intestine (1990), J. Biochem., 107, 222-227.
[Pereira 1989] Pereira, B.; Sivakami, S. Neutral maltase/glucoamylase from rabbit renal cortex (1989), Biochem. J., 261, 43-47.
[Matsui 1988] Matsui, H.; Ito, H.; Chiba, S. Low molecular-activity alpha-glucosidase from ungerminated rice seed (1988), Agric. Biol. Chem., 52, 1859-1860.
[Tsuji 1988] Tsuji, A.; Suzuki, Y. Solubilization of membrane-bound acid alpha-glucosidase by proteolysis (1988), Biochem. Biophys. Res. Commun., 151, 1358-1363.
[Yamasaki 1987] Yamasaki, Y.; Konno, H. Purification and properties of wall-bound alpha-glucosidase from suspension-cultured rice cells (1987), Agric. Biol. Chem., 51, 3239-3244.
[Giblin 1987] Giblin, M.; Kelly, C.T.; Fogarty, W.M. Thermostable alpha-glucosidase produced by Bacillus caldovelox DSM411 (1987), Can. J. Microbiol., 33, 614-618.
[Yamasaki 1985a] Yamasaki, Y.; Konno, H. Three forms of alpha-glucosidase from suspension-cultured rice cells (1985), Agric. Biol. Chem., 49, 3383-3390.
[Suzuki 1985a] Suzuki, Y.; Uchida, K. Multiple forms of alpha-glucosidase from pig duodenum (1985), Agric. Biol. Chem., 49, 1573-1581.
[Suzuki 1985b] Suzuki, Y.; Uchida, K. An alpha-glucosidase from endosperm of germinating edible beet seeds (1985), Agric. Biol. Chem., 49, 863-865.
[Yamasaki 1985b] Yamasaki, Y.; Konno, H. Two forms of alpha-glucosidase from soybean callus (1985), Agric. Biol. Chem., 49, 849-850.
[Banno 1985] Banno, Y.; Nozawa, Y. Purification and characterization of lysosomal alpha-glucosidase secreted by eukaryote Tetrahymena (1985), J. Biochem., 97, 409-418.
[Thirunavukkarasu 1984] Thirunavukkarasu, M.; Priest, F.G. Purification and characterization of an extracellular and a cellular alpha-glucosidase from Bacillus licheniformis (1984), J. Gen. Microbiol., 130, 3135-3141.
[Suzuki 1984] Suzuki, Y.; Uchida, K. Three forms of alpha-glucosidase from welsh onion (Allium fistulosum L.) (1984), Agric. Biol. Chem., 48, 1343-1345.
[Brizova 1992] Brizova, K.; Kralova, B.; Demnerova, K. Isolation and characterization of alpha-glucosidase from Aspergillus niger (1992), J. Chromatogr., 593, 125-131.
[Li 1983] Li, K.B.; Chan, K.Y. Production and properties of alpha-glucosidase from Lactobacillus acidophilus (1983), Appl. Environ. Microbiol., 46, 1380-1387.
[Reiss 1981] Reiss, U.; Sacktor, B. Kidney brush border membrane maltase: purification and properties (1981), Arch. Biochem. Biophys., 209, 342-348.
[Matsui 1981] Matsui, H.; Yazawa, I.; Chiba, S. Purification and substrate specificity of sweet corn alpha-glucosidase (1981), Agric. Biol. Chem., 45, 887-894.
[Kelly 1980] Kelly, C.T.; Heffernan, M.E.; Fogarty, W.M. A novel alpha-glucosidase produced by Bacillus amylolyticus (1980), Biotechnol. Lett., 2, 351-356.
[Yamasaki 1980] Yamasaki, Y.; Suzuki, Y. Two forms of alpha-glucosidase from rice seeds at the milky stage (1980), Agric. Biol. Chem., 44, 707-715.
[Rudick 1979] Rudick, M.J.; Fitzgerald, Z.E.; Rudick, V.L. Intra- and extracellular forms of alpha-glucosidase from Aspergillus niger (1979), Arch. Biochem. Biophys., 193, 509-520.
[Killilea 1978] Killilea, S.D.; Clancy, M.J. Properties of potato alpha-glucosidase (1978), Phytochemistry, 17, 1429-1431.
[Peruffo 1978] Peruffo, A.D.B.; Renosto, F.; Pallavicini, C. alpha-Glucosidase from grape berries: partial purification and characterization (1978), Planta, 142, 195-201.
[Yamasaki 1978] Yamasaki, Y.; Suzuki, Y. Purification and properties of alpha-glucosidase and glucoamylase from Lentinus edodes (Berk.) Sing. (1978), Agric. Biol. Chem., 42, 971-980.
[Urlaub 1978] Urlaub, H.; Woeber, G. alpha-Glucosidase, a membrane-bound enzyme of alpha-glucan metabolism in Bacillus amyloliquefaciens. Purification and partial characterization (1978), Biochim. Biophys. Acta, 522, 161-173.
[Yamasaki 1977b] Yamasaki, Y.; Suzuki, Y.; Ozawa, J. Purification and properties of alpha-glucosidase from Mucor racemosus (1977), Agric. Biol. Chem., 41, 1553-1558.
[Yamasaki 1977c] Yamasaki, Y.; Suzuki, Y.; Ozawa, J. Certain properties of alpha-glucosidase from Mucor racemosus (1977), Agric. Biol. Chem., 41, 1559-1565.
[Yamasaki 1977d] Yamasaki, Y.; Suzuki, Y.; Ozawa, J. Purification and properties of alpha-glucosidase from Penicillium oxalicum (1977), Agric. Biol. Chem., 41, 1451-1458.
[Kanaya 1976] Kanaya, K.I.; Chiba, S.; Shimomura, T.; Nishi, K. Improved method for purification of buckwheat alpha-glucosidase and some kinetic properties (1976), Agric. Biol. Chem., 40, 1929-1936.
[Yamasaki 1976a] Yamasaki, Y.; Suzuki, Y.; Ozawa, J. Certain properties of crystalline alpha-glucosidase from Mucor javanicus (1976), Agric. Biol. Chem., 40, 1909-1915.
[Yamasaki 1973a] Yamasaki, Y.; Miyake, T.; Suzuki, Y. Purification and crystallization of alpha-glucosidase from Mucor javanicus (1973), Agric. Biol. Chem., 37, 131-137.
[Yamasaki 1973b] Yamasaki, Y.; Miyake, T.; Suzuki, Y. Properties of crystalline alpha-glucosidase from Mucor javanicus (1973), Agric. Biol. Chem., 37, 251-259.
[Yamasaki 1976b] Yamasaki, Y.; Suzuki, Y.; Ozawa, J. Purification and properties of alpha-glucosidase from Penicillium purpurogenum (1976), Agric. Biol. Chem., 40, 669-676.
[Takahashi 1971] Takahashi, N.; Shimomura, T.; Chiba, S. Studies on alpha-glucosidase in rice. Part I. Isolation and some properties of alpha-glucosidase I and alpha-glucosidase II (1971), Agric. Biol. Chem., 35, 2015-2024.
[Matsui 1983] Matsui, H.; Chiba, S. Purification and some properties of pig liver acid alpha-glucosidase (1983), Agric. Biol. Chem., 47, 707-713.
[Sorensen 1982] Sorensen, S.H.; Noren, O.; Sjoestroem, H.; Danielsen, E.M. Amphiphilic pig intestinal microvillus maltase/glucoamylase. Structure and specificity (1982), Eur. J. Biochem., 126, 559-568.
[Minamiura 1982] Minamiura, N.; Matoba, K.; Nishinaka, H.; Yamamoto, T. Identity of alpha-glucosidase of human kidney with urine F-1 alpha-glucosidase (1982), J. Biochem., 91, 809-816.
[Dissous 1981] Dissous, C.; Ansart, J.F.; Cheron, A.; Krembel, J. Purification of rat liver lysosomal alpha-glucosidase (1981), Anal. Biochem., 116, 35-38.
[Giudicelli 1980] Giudicelli, J.; Emiliozzi, R.; Vannier, C.; de Burlet, G.; Sudaka, P. Purification by affinity chromatography and characterization of a neutral alpha-glucosidase from horse kidney (1980), Biochim. Biophys. Acta, 612, 85-96.
[Flanagan 1978] Flanagan, P.R.; Forstner, G.G. Purification of rat intestinal maltase/glucoamylase and its anomalous dissociation either by heat or by low pH (1978), Biochem. J., 173, 553-563.
[Koster 1977] Koster, J.F.; Slee, R.G. Some properties of human liver acid alpha-glucosidase (1977), Biochim. Biophys. Acta, 482, 89-97.
[Hibi 1976] Hibi, N.; Chiba, S.; Shimomura, T. Purification and some properties of a neutral alpha-glucosidase from pig serum (1976), Agric. Biol. Chem., 40, 1805-1812.
[Bruni 1970] Bruni, C.B.; Sica, V.; Auricchio, F.; Covelli, I. Further kinetic and structural characterization of the lysosomal alpha-D-glucoside glucohydrolase from cattle liver (1970), Biochim. Biophys. Acta, 212, 470-477.
[Lavrenova 1994] Lavrenova, T.P.; Presnova, V.N. Rat liver neutral alpha-glucosidase: isolation and characterization (1994), Biochem. Mol. Biol. Int., 32, 671-679.
[Chadalavada 1997] Chadalavada, D.M.; Sivakami, S. Purification and biochemical characterisation of human placental acid alpha-glucosidase (1997), Biochem. Mol. Biol. Int., 42, 1051-1061.
[Hermans 1991] Hermans, M.M.P.; Kroos, M.A.; van Beeumen, J.; Oostra, B.A.; Reuser, A.J.J. Human lysosomal alpha-glucosidase. Characterization of the catalytic site (1991), J. Biol. Chem., 266, 13507-13512.
[Berthelot 1999] Berthelot, K.; Delmotte, F.M. Purification and characterization of an alpha-glucosidase from Rhizobium sp. (Robinia pseudoacacia L.) strain USDA 4280 (1999), Appl. Environ. Microbiol., 65, 2907-2911.
[Monroe 1999] Monroe, J.D.; Gough, C.M.; Chandler, L.E.; Loch, C.M.; Ferrante, J.E.; Wright, P.W. Structure, properties, and tissue localization of apoplastic alpha-glucosidase in crucifers (1999), Plant Physiol., 119, 385-397.
[Hermans 1993] Hermans, M.M.P.; Wisselaar, H.A.; Kroos, M.A.; Oostra, B.A.; Reuser, A.J.J. Human lysosomal alpha-glucosidase: functional characterization of the glycosylation sites (1993), Biochem. J., 289, 681-686.
[Yamasaki 1991] Yamasaki, Y.; Konno, H. Purification and properties of alpha-glucosidase from suspension-cultured sugar-beet cells (1991), Phytochemistry, 30, 2861-2863.
[Beers 1990] Beers, E.P.; Duke, S.H.; Henson, C.A. Partial characterization and subcellular localization of three alpha-glucosidase isoforms in pea (Pisum sativum L.) seedlings (1990), Plant Physiol., 94, 738-744.
[Silva 1995] Silva, C.P.; Terra, W.R. An alpha-glucosidase from perimicrovillar membranes of Dysdercus peruvianus (hemiptera: pyrrhocoridae) midgut cells. Purification and properties (1995), Insect Biochem. Mol. Biol., 25, 487-494.
[Mehrani 1993] Mehrani, H.; Storey, K.B. Characterization of alpha-glucosidases from rainbow trout liver (1993), Arch. Biochem. Biophys., 306, 188-194.
[Duan 1995] Duan, K.J.; Sheu, D.C.; Lin, C.T. Transglucosylation of a fungal alpha-glucosidase. The enzyme properties and correlation of isomaltooligosaccharide production (1995), Ann. N. Y. Acad. Sci., 750, 325-328.
[Saha 1993] Saha, B.C.; Bothast, R.J. Production and characteristics of an intracellular alpha-glucosidase from a color variant strain of Aureobasidium pullulans (1993), Curr. Microbiol., 27, 73-77.
[Debevec 1992] Debevec, M.; Bounias, M.; Popeskovic, D. Changes in the properties of honeybee haemolymph alpha-glucosidases following dithiothreitol dissociation of native complexes (1992), Int. J. Biochem., 24, 1087-1091.
[Bravo-Torres 2003] Bravo-Torres, J.C.; Calvo-Mendez, C.; Flores-Carreon, A.; Lopez-Romero, E. Purification and biochemical characterization of a soluble alpha-glucosidase from the parasite Entamoeba histolytica (2003), Antonie van Leeuwenhoek, 84, 169-178.
[Kobayashi 2003] Kobayashi, I.; Tokuda, M.; Hashimoto, H.; Konda, T.; Nakano, H.; Kitahata, S. Purification and characterization of a new type of alpha-glucosidase from Paecilomyces lilacinus that has transglucosylation activity to produce alpha-1,3- and alpha-1,2-linked oligosaccharides (2003), Biosci. Biotechnol. Biochem., 67, 29-35.
[Chang 2001] Chang, S.T.; Parker, K.N.; Bauer, M.W.; Kelly, R.M. alpha-Glucosidase from Pyrococcus furiosus (2001), Methods Enzymol., 330, 260-269.
[Taylor 2001] Taylor, M.A.; Ross, H.A.; McRae, D.; Wright, F.; Viola, R.; Davies, H.V. Copy-DNA cloning and characterisation of a potato alpha-glucosidase: expression in Escherichia coli and effects of down-regulation in transgenic potato (2001), Planta, 213, 258-264.
[Okuyama 2005] Okuyama, M.; Tanimoto, Y.; Ito, T.; Anzai, A.; Mori, H.; Kimura, A.; Matsui, H.; Chiba, S. Purification and characterization of the hyper-glycosylated extracellular alpha-glucosidase from Schizosaccharomyces pombe (2005), Enzyme Microb. Technol., 37, 472-480.
[Rowe 2004] Rowe, G.E.; Margaritis, A. Enzyme kinetic properties of alpha-1,4-glucosidase in Bacillus thuringiensis (2004), Biochem. Eng. J., 17, 121-128.
[Hakamata 2005] Hakamata, W.; Muroi, M.; Kadokura, K.; Nishio, T.; Oku, T.; Kimura, A.; Chiba, S.; Takatsuki, A. Aglycon specificity profiling of alpha-glucosidases using synthetic probes (2005), Bioorg. Med. Chem. Lett., 15, 1489-1492.
[Yamasaki 2005] Yamasaki, Y.; Fujimoto, M.; Kariya, J.; Konno, H. Purification and characterization of an alpha-glucosidase from germinating millet seeds (2005), Phytochemistry, 66, 851-857.
[Marin 2006] Marin, D.; Linde, D.; Lobato, M.F. Purification and biochemical characterization of an alpha-glucosidase from Xanthophyllomyces dendrorhous (2006), Yeast, 23, 117-125.
[Tanabe 2007] Tanabe, G.; Yoshikai, K.; Hatanaka, T.; Yamamoto, M.; Shao, Y.; Minematsu, T.; Muraoka, O.; Wang, T.; Matsuda, H.; Yoshikawa, M. Biological evaluation of de-O-sulfonated analogs of salacinol, the role of sulfate anion in the side chain on the alpha-glucosidase inhibitory activity (2007), Bioorg. Med. Chem., 15, 3926-3937.
[Xu 2007] Xu, H.W.; Dai, G.F.; Liu, G.Z.; Wang, J.F.; Liu, H.M. Synthesis of andrographolide derivatives: a new family of alpha-glucosidase inhibitors (2007), Bioorg. Med. Chem., 15, 4247-4255.
[Luo 2008] Luo, J.G.; Ma, L.; Kong, L.Y. New triterpenoid saponins with strong alpha-glucosidase inhibitory activity from the roots of Gypsophila oldhamiana (2008), Bioorg. Med. Chem., 16, 2912-2920.
[Hari Babu 2008] Hari Babu, T.; Rama Subba Rao, V.; Tiwari, A.K.; Suresh Babu, K.; Srinivas, P.V.; Ali, A.Z.; Madhusudana Rao, J. Synthesis and biological evaluation of novel 8-aminomethylated oroxylin A analogues as alpha-glucosidase inhibitors (2008), Bioorg. Med. Chem. Lett., 18, 1659-1662.
[Mohamed 2007] Mohamed, S.A.; Fahmy, A.S.; Salah, H.A. Disaccharidase activities in camel small intestine: Biochemical investigations of maltase-glucoamylase activity (2007), Comp. Biochem. Physiol. B, 146B, 124-130.
[Kim 2007] Kim, J.H.; Kim, H.J.; Park, H.W.; Youn, S.H.; Choi, D.Y.; Shin, C.S. Development of inhibitors against lipase and alpha-glucosidase from derivatives of monascus pigment (2007), FEMS Microbiol. Lett., 276, 93-98.
[Zhang 2006] Zhang, H.; Kallwass, H.; Young, S.P.; Carr, C.; Dai, J.; Kishnani, P.S.; Millington, D.S.; Keutzer, J.; Chen, Y.T.; Bali, D. Comparison of maltose and acarbose as inhibitors of maltase-glucoamylase activity in assaying acid alpha-glucosidase activity in dried blood spots for the diagnosis of infantile Pompe disease (2006), Genet. Med., 8, 302-306.
[Chanchao 2007] Chanchao, C.; Padoongsupalai, R.; Sangvanich, P. Expression and characterization of alpha-glucosidase III in the dwarf honeybee, Apis florea (Hymenoptera: Apoidea: Apidae) (2007), Insect Sci., 14, 283-293.
[Rolfsmeier 1998] Rolfsmeier, M.; Haseltine, C.; Bini, E.; Clark, A.; Blum, P. Molecular characterization of the alpha-glucosidase gene (malA) from the hyperthermophilic archaeon Sulfolobus solfataricus (1998), J. Bacteriol., 180, 1287-1295.
[Angelov 2006] Angelov, A.; Putyrski, M.; Liebl, W. Molecular and biochemical characterization of alpha-glucosidase and alpha-mannosidase and their clustered genes from the thermoacidophilic archaeon Picrophilus torridus (2006), J. Bacteriol., 188, 7123-7131.
[Mosen 2006] Mosen, H.; Salehi, A.; Henningsson, R.; Lundquist, I. Nitric oxide inhibits, and carbon monoxide activates, islet acid alpha-glucoside hydrolase activities in parallel with glucose-stimulated insulin secretion (2006), J. Endocrinol., 190, 681-693.
[Sim 2008] Sim, L.; Quezada-Calvillo, R.; Sterchi, E.E.; Nichols, B.L.; Rose, D.R. Human intestinal maltase-glucoamylase: crystal structure of the N-terminal catalytic subunit and basis of inhibition and substrate specificity (2008), J. Mol. Biol., 375, 782-792.
[Quezada-Calvillo 2007a] Quezada-Calvillo, R.; Robayo-Torres, C.C.; Opekun, A.R.; Sen, P.; Ao, Z.; Hamaker, B.R.; Quaroni, A.; Brayer, G.D.; Wattler, S.; Nehls, M.C.; Sterchi, E.E.; Nichols, B.L. Contribution of mucosal maltase-glucoamylase activities to mouse small intestinal starch alpha-glucogenesis (2007), J. Nutr., 137, 1725-1733.
[Tadera 2006] Tadera, K.; Minami, Y.; Takamatsu, K.; Matsuoka, T. Inhibition of alpha-glucosidase and alpha-amylase by flavonoids (2006), J. Nutr. Sci. Vitaminol., 52, 149-153.
[Quezada-Calvillo 2007b] Quezada-Calvillo, R.; Robayo-Torres, C.C.; Ao, Z.; Hamaker, B.R.; Quaroni, A.; Brayer, G.D.; Sterchi, E.E.; Baker, S.S.; Nichols, B.L. Luminal substrate 'brake' on mucosal maltase-glucoamylase activity regulates total rate of starch digestion to glucose (2007), J. Pediatr. Gastroenterol. Nutr., 45, 32-43.
[Lam 2008] Lam, S.H.; Chen, J.M.; Kang, C.J.; Chen, C.H.; Lee, S.S. alpha-Glucosidase inhibitors from the seeds of Syagrus romanzoffiana (2008), Phytochemistry, 69, 1173-1178.
[Giannesi 2006] Giannesi, G.C.; Polizeli, M.de L.; Terenzi, H.F.; Jorge, J.A. A novel alpha-glucosidase from Chaetomium thermophilum var. coprophilum that converts maltose into trehalose: Purification and partial characterisation of the enzyme (2006), Process Biochem., 41, 1729-1735.
[Martini 2007] Martini, A.C.; Molina, R.I.; Vincenti, L.M.; Santillan, M.E.; Stutz, G.; Ruiz, R.D.; Fiol de Cuneo, M. Neutral alpha-glucosidase activity in mouse: a marker of epididymal function? (2007), Reprod. Fertil. Dev., 19, 563-568.
[Ngoupayo 2008] Ngoupayo, J.; Tabopda, T.K.; Ali, M.S.; Tsamo, E. alpha-Glucosidase inhibitors from Garcinia brevipedicellata (Clusiaceae) (2008), Chem. Pharm. Bull., 56, 1466-1469.
[Yoshida 2008] Yoshida, K.; Hishida, A.; Iida, O.; Hosokawa, K.; Kawabata, J. Flavonol caffeoylglycosides as alpha-glucosidase inhibitors from Spiraea cantoniensis flower (2008), J. Agric. Food Chem., 56, 4367-4371.
[Coleri 2009] Coleri, A.; Cokmus, C.; Ozcan, B.; Akkoc, N.; Akcelik, M. Isolation of alpha-glucosidase-producing thermophilic bacilli from hot springs of Turkey (2009), Mikrobiologiia, 78, 68-78.
[McVie-Wylie 2008] McVie-Wylie, A.J.; Lee, K.L.; Qiu, H.; Jin, X.; Do, H.; Gotschall, R.; Thurberg, B.L.; Rogers, C.; Raben, N.; OCallaghan, M.; Canfield, W.; Andrews, L.; McPherson, J.M.; Mattaliano, R.J. Biochemical and pharmacological characterization of different recombinant acid alpha-glucosidase preparations evaluated for the treatment of Pompe disease (2008), Mol. Genet. Metab., 94, 448-455.
[Zibaee 2009] Zibaee, A.; Bandani, A.R.; Ramzi, S. Enzymatic properties of alpha- and beta-glucosidases extracted from midgut and salivary glands of rice striped stem borer, Chilo suppressalis Walker (Lepidoptera: Pyralidae) (2009), C. R. Biol., 332, 633-641.
[Hall 2009] Hall, B.G.; Pikis, A.; Thompson, J. Evolution and biochemistry of family 4 glycosidases: implications for assigning enzyme function in sequence annotations (2009), Mol. Biol. Evol., 26, 2487-2497.
[Motabar 2009] Motabar, O.; Shi, Z.D.; Goldin, E.; Liu, K.; Southall, N.; Sidransky, E.; Austin, C.P.; Griffiths, G.L.; Zheng, W. A new resorufin-based alpha-glucosidase assay for high-throughput screening (2009), Anal. Biochem., 390, 79-84.
[Prabhakar Reddy 2009] Prabhakar Reddy, P.; Tiwari, A.K.; Ranga Rao, R.; Madhusudhana, K.; Rama Subba Rao, V.; Ali, A.Z.; Suresh Babu, K.; Madhusudana Rao, J. New Labdane diterpenes as intestinal alpha-glucosidase inhibitor from antihyperglycemic extract of Hedychium spicatum (Ham. Ex Smith) rhizomes (2009), Bioorg. Med. Chem. Lett., 19, 2562-2565.
[Fonseca 2010] Fonseca, F.V.; Silva, J.R.; Samuels, R.I.; DaMatta, R.A.; Terra, W.R.; Silva, C.P. Purification and partial characterization of a midgut membrane-bound alpha-glucosidase from Quesada gigas (Hemiptera: Cicadidae) (2010), Comp. Biochem. Physiol. B, 155, 20-25.
[Flanagan 2009] Flanagan, J.J.; Rossi, B.; Tang, K.; Wu, X.; Mascioli, K.; Donaudy, F.; Tuzzi, M.R.; Fontana, F.; Cubellis, M.V.; Porto, C.; Benjamin, E.; Lockhart, D.J.; Valenzano, K.J.; Andria, G.; Parenti, G.; Do, H.V. The pharmacological chaperone 1-deoxynojirimycin increases the activity and lysosomal trafficking of multiple mutant forms of acid alpha-glucosidase (2009), Hum. Mutat., 30, 1683-1692.
[Adisakwattana 2009] Adisakwattana, S.; Chantarasinlapin, P.; Thammarat, H.; Yibchok-Anun, S. A series of cinnamic acid derivatives and their inhibitory activity on intestinal alpha-glucosidase (2009), J. Enzyme Inhib. Med. Chem., 24, 1194-1200.
[Jones 2011] Jones, K.; Sim, L.; Mohan, S.; Kumarasamy, J.; Liu, H.; Avery, S.; Naim, H.Y.; Quezada-Calvillo, R.; Nichols, B.L.; Pinto, B.M.; Rose, D.R. Mapping the intestinal alpha-glucogenic enzyme specificities of starch digesting maltase-glucoamylase and sucrase-isomaltase (2011), Bioorg. Med. Chem., 19, 3929-3934.
[Eskandari 2011] Eskandari, R.; Jones, K.; Rose, D.R.; Pinto, B.M. Selectivity of 3-O-methylponkoranol for inhibition of N- and C-terminal maltase glucoamylase and sucrase isomaltase, potential therapeutics for digestive disorders or their sequelae (2011), Bioorg. Med. Chem. Lett., 21, 6491-6494.
[Pascale 2010] Pascale, R.; Carocci, A.; Catalano, A.; Lentini, G.; Spagnoletta, A.; Cavalluzzi, M.M.; De Santis, F.; De Palma, A.; Scalera, V.; Franchini, C. New N-(phenoxydecyl)phthalimide derivatives displaying potent inhibition activity towards alpha-glucosidase (2010), Bioorg. Med. Chem., 18, 5903-5914.
[Stanley 2011] Stanley, D.; Rejzek, M.; Naested, H.; Smedley, M.; Otero, S.; Fahy, B.; Thorpe, F.; Nash, R.J.; Harwood, W.; Svensson, B.; Denyer, K.; Field, R.A.; Smith, A.M. The role of alpha-glucosidase in germinating barley grains (2011), Plant Physiol., 155, 932-943.
[Brown 1990] Brown, S.H.; Costantino, H.R.; Kelly, R.M. Characterization of amylolytic enzyme activities associated with the hyperthermophilic archaebacterium Pyrococcus furiosus (1990), Appl. Environ. Microbiol., 56, 1985-1991.
[Choi 2013] Choi, K.H.; Hwang, S.; Cha, J. Identification and characterization of MalA in the maltose/maltodextrin operon of Sulfolobus acidocaldarius DSM639 (2013), J. Bacteriol., 195, 1789-1799.
[Roy 2014] Roy, D.; Kumar, V.; Acharya, K.K.; Thirumurugan, K. Probing the binding of Syzygium-derived alpha-glucosidase inhibitors with N- and C-terminal human maltase glucoamylase by docking and molecular dynamics simulation (2014), Appl. Biochem. Biotechnol., 172, 102-114.
[Golyshina 2006] Golyshina, O.V.; Golyshin, P.N.; Timmis, K.N.; Ferrer, M. The 'pH optimum anomaly' of intracellular enzymes of Ferroplasma acidiphilum (2006), Environ. Microbiol., 8, 416-425.
[Kim 2014] Kim, K.T.; Rioux, L.E.; Turgeon, S.L. Alpha-amylase and alpha-glucosidase inhibition is differentially modulated by fucoidan obtained from Fucus vesiculosus and Ascophyllum nodosum (2014), Phytochemistry, 98, 27-33.
[Lin 2012] Lin, A.H.; Nichols, B.L.; Quezada-Calvillo, R.; Avery, S.E.; Sim, L.; Rose, D.R.; Naim, H.Y.; Hamaker, B.R. Unexpected high digestion rate of cooked starch by the Ct-maltase-glucoamylase small intestine mucosal alpha-glucosidase subunit (2012), PLoS ONE, 7, e35473.
[Kaewmuangmoon 2013] Kaewmuangmoon, J.; Kilaso, M.; Leartsakulpanich, U.; Kimura, K.; Kimura, A.; Chanchao, C. Expression of a secretory alpha-glucosidase II from Apis cerana indica in Pichia pastoris and its characterization (2013), BMC Biotechnol., 13, 16.
[Seo 2011] Seo, S.; Choi, K.; Hwang, S.; Kim, J.; Park, C.; Rho, J.; Cha, J. Characterization of the catalytic and kinetic properties of a thermostable Thermoplasma acidophilum alpha-glucosidase and its transglucosylation reaction with arbutin (2011), J. Mol. Catal. B, 72, 305-312 .
[Li 2019] Li, J.P.; Zhang, X.Z.; Wu, J.G.; Liang, Z.Y.; Tian, Y.H.; Chen, C.; Tang, Y.G.; Zhang, F.B. Seminal plasma neutral alpha-glucosidase activity as an early predictor of patency and natural pregnancy after microsurgical vasoepididymostomy (2019), Andrologia, 2019, e13235 .
[Wang 2017a] Wang, J.; Li, W.; Niu, D.; Singh, S.; Lu, F.; Liu, X. Improved synthesis of isomaltooligosaccharides using immobilized alpha-glucosidase in organic-aqueous media (2017), Food Sci. Biotechnol., 26, 731-738 .
[Sun 2018] Sun, H.; Song, W.; Zhang, L.; Yang, X.; Zhu, Z.; Ma, R.; Wang, D. Structural characterization and inhibition on alpha-glucosidase of a novel oligosaccharide from barley malt (2018), J. Cereal Sci., 82, 82-93 .
[Schneider 2016] Schneider, J.L.; Balu-Iyer, S.V. Phosphatidylserine converts immunogenic recombinant human acid alpha-glucosidase to a tolerogenic form in a mouse model of Pompe disease (2016), J. Pharm. Sci., 105, 3097-3104 .
[Chen 2018] Chen, P.; Xu, R.; Wang, J.; Wu, Z.; Yan, L.; Zhao, W.; Liu, Y.; Ma, W.; Shi, X.; Li, H. Starch biotransformation into isomaltooligosaccharides using thermostable alpha-glucosidase from Geobacillus stearothermophilus (2018), PeerJ, 6, e5086 .